Reaction: 4-coumarate acetate-lyase (4-hydroxybenzaldehyde-forming)
KEGG reaction R13289

## Equation
4-Coumarate + H2O <=> 4-Hydroxybenzaldehyde + Acetate

## Compounds
  H2O (C00001, H2O)
  Acetate (C00033, C2H4O2)
  4-Hydroxybenzaldehyde (C00633, C7H6O2)
  4-Coumarate (C00811, C9H8O3)

## Enzymes
  4-coumarate hydratase/lyase (EC 4.1.2.66)

## Comment
  two-step reaction (see R13287+R13288)
